Pathway figure: Double-Edge Sword of Sustained ROCK Activation in Prion Diseases through Neuritogenesis Defects and Prion Accumulation
Paper: Double-Edge Sword of Sustained ROCK Activation in Prion Diseases through Neuritogenesis Defects and Prion Accumulation. Aurélie Alleaume-Butaux, et al. PLoS Pathog. 2015 Aug;11(8):e1005073. PMC4524729, F7

Caption: Prion infection causes the overstimulation of ROCK. Overactivated ROCK alters neuronal polarity by disrupting the dynamics of F-actin cytoskeleton through the LIM kinases/cofilin signaling pathway. Overactivated ROCK also amplifies PrPSc production by acting on the PDK1/TACE signaling module. Prion infection increases the pool of PDK1 molecules interacting with ROCK and phosphorylated by ROCK, at the root of increased PDK1 activity. ROCK-induced PDK1 overactivation promotes the internalization of TACE α-secretase in caveolin-1-enriched vesicles, which cancels TACE neuroprotective α-cleavage of PrPC at the plasma membrane of prion-infected cells. The accumulation of PrPSc fuels the activation of ROCK, the formation of ROCK/PDK1 complex and the increase in PDK1 activity and thereby sustains a vicious circle that contributes to prion disease progression. The inhibition of ROCK with Y-27632 or dimethylfasudil (i) rescues F-actin plasticity necessary for neuritogenesis, synapse connectivity and the integrity of axon/dendrites, and (ii) disrupts the ROCK/PDK1 complex, which lowers PDK1 activity and allows TACE to target back to the plasma membrane. Relocated TACE upon ROCK inhibition recovers its cleavage activity towards PrPC and attenuates PrPC conversion into PrPSc. ROCK emerges as potential therapeutic target to combat prion diseases.
